FN1 (Homo sapiens): relations recorded in PhosphoSitePlus

FN1 has its phosphorylation controlled by CSNK2A1 [PMID 31291285].